Data on one enzyme class from the literature (BRENDA) (part 2 of 2)
Reaction: GTP + succinate + CoA = GDP + phosphate + succinyl-CoA

Molecular weight:
- 24520 Da (calculated from amino acid sequence); Thermus aquaticus [Joyce 2007]
- 35000 Da (alphaxbetay, x * 35000 + y * 44500, ATP-specific succinyl-CoA synthetase and GTP-specific succinyl-CoA synthetase incorporate the same alpha-subunit, SDS-PAGE); Pigeon [Johnson 1998]
- 44500 Da (alphaxbetay, x * 35000 + y * 44500, ATP-specific succinyl-CoA synthetase and GTP-specific succinyl-CoA synthetase incorporate the same alpha-subunit, SDS-PAGE); Pigeon [Johnson 1998]
- 74000 Da (enzyme pI 6.0, at pI, gel filtration); Sus scrofa [Baccanari 1973]
- 77000 Da (enzyme form pI 5.9, at pH 8.0, gel filtration); Sus scrofa [Baccanari 1973]
- 78000 Da (enzyme form pI 6.3, at pH 8.0 and at pI, gel filtration); Sus scrofa [Baccanari 1973]
- 79250 Da (enzyme form pI 6.0, at pH 8.0, gel filtration); Sus scrofa [Baccanari 1973]
- 80000 Da (enzyme form pI 6.4, at pI, gel filtration); Sus scrofa [Baccanari 1973]
- 82500 Da (enzyme form pI 6.4, at pH 8.0, gel filtration); Sus scrofa [Baccanari 1973]

pH optimum:
- 7.4 (assay at); Advenella mimigardefordensis [Schuermann 2011]
- 8-8.4; Thermus aquaticus [Joyce 2012]
- 9.1 (assay at); Helicobacter pylori [Tsugawa 2008]

Temperature optimum:
- 30 °C (assay at); Advenella mimigardefordensis [Schuermann 2011]
- 65 °C; Thermus aquaticus [Joyce 2012]

pI:
- 7.3-7.4 (isoelectric focusing); Pigeon [Johnson 1998]

Thermal stability:
- 48 °C (10 min, about 40% loss of activity); Rattus norvegicus [Weitzman 1986]

Crystal structure:
- hanging drop vapour diffusion method using using 10% polyethylene glycol 3350, 100 mM 4-morpholinoethanesulfonic acid (pH 6.4 for 1 M solution) and 200 mM KCl and a protein solution containing 5 mM GDP and 10 mM MnCl2; Thermus aquaticus [Joyce 2007]
- hanging-drop vapour diffusion method using a precipitant solution containing 10% (v/v) isopropanol, 100 mM ammonium sulfate, 20% (w/v) polyethylene glycol 4000, and 100 mM HEPES or Bicine, pH 7.5; Sus scrofa [Fraser 2006]
- in complex with CoA, hanging drop vapor diffusion method, using 1.6 M ammonium sulfate, 1 mM 2-mercaptoethanol, 50 mM sodium/potassium phosphate pH 7.0; Sus scrofa [Huang 2015]
- in complex with succinate, magnesium ions and CoA, hanging drop vapor diffusion method, using 20% (w/v) polyethylene glycol 3350 and 0.2 M magnesium formate; Sus scrofa [Huang 2016]
- purified enzyme in complex with GDP-Mn2+, protein in 50 mM KCl, 0.1 mM EDTA, 50 mM Tris-HCl, pH 7.4, X-ray diffraction structure determination and analysis at 2.35 A resolution; Thermus aquaticus [Joyce 2012]

Cloning:
- alpha-subunit, the deduced amino acid sequence shows 75% identity to that of rat liver, which represents a GTP-utilizing form of SCS, and 62% identity to the Escherichia coli protein, which is an ATP-utilizing form; Dictyostelium discoideum [Birney 1995]
- beta-subunit; Sus scrofa [Bailey 1993]
- crystallization of the phosphorylated and of the dephosphorylated enzyme form, refined to 2.1 A resolution; Sus scrofa [Fraser 2000]
- cytoplasmic precursor of the alpha-subunit, amino acid sequence of the alpha subunit shows an extraordinary degree of homology to the alpha subunbit of Escherichia coli succinyl-CoA synthetase, with more than 70% of the residues identical; Rattus norvegicus [Henning 1988]
- expressed in Escherichia coli; Sus scrofa [Fraser 2006]
- expressed in Escherichia coli BL21(DE3) cells; Sus scrofa [Huang 2016, Huang 2015]
- gene scsA, DNA and amino acid sequence determination and analysis, quantitative expression analysis in in tachyzoites and in vitro bradyzoites, overview; Toxoplasma gondii [Fleige 2008]
- gene sucCD, DNA and amino acid sequence determination and analysis, expression in Escherichia coli strain BL21(DE3)/pLysS; Advenella mimigardefordensis [Schuermann 2011]
- gene sucCD, expression in Escherichia coli strain BL21(DE3)/pLysS; Advenella mimigardefordensis [Schuermann 2011]
- gene SUCLA2, DNA and amino acid sequence determination and analysis, semi quantitative RT-PCR expression analysis; Homo sapiens [Miller 2011]
- two mRNA transcripts arise from a single gene and are generated by mutually exclusive splicing; Sus scrofa [Ryan D.G.; Lin 1997]

Purification:
- ammonium sulfate precipitation, HiTrap Blue column chromatography, and Sephadex G-25 gel filtration; Sus scrofa [Huang 2016]
- at least 5 peaks of enzyme having isoelectric points of 6.4, 6.2, 6.0, 5.9 and 5.8; Sus scrofa [Baccanari 1973]
- G-Sephadex Coarse column chromatography, hydroxyapatite column chromatography, and Q-Sepharose Fast Flow column chromatography; Sus scrofa [Fraser 2006]
- Ni-NTA column chromatography and Superdex 200 gel filtration; Sus scrofa [Huang 2015]
- p36, i.e. alpha-subunit of succinyl-CoA synthetase; Dictyostelium discoideum [Anschutz 1993]
- recombinant soluble enzyme from Escherichia coli strain BL21(DE3)/pLysS by anion exchange chromatography; Advenella mimigardefordensis [Schuermann 2011]
- Sephadex G-50 coarse column gel filtration, Q Sepharose FF column chromatography, and Sephacryl S200 SF gel filtration; Thermus aquaticus [Joyce 2007]

Renaturation:
- denaturing of the enzyme in 6 M guanidinium chloride for 24 h and refolding by rapid dilution (1:20 v:v) into one of three solutions: benign buffer consisting of 50 mM KCl, 60 mM potassium phosphate pH 7.4, arginine buffer containing 0.67 M L-arginine-HCl, 60 mM potassium phosphate, pH 7.4, or arginine buffer containing 0.67 M L-arginine-HCl, 60 mM potassium phosphate, 50 mM Tris-HCl, pH 8.0, kinetics of refolding, overview. Enzyme refolding in arginine buffer, pH 7.4, is temperature-dependent, the rate of refolding follows apparent first-order kinetics. Omission of phosphate from the buffer does not affect the rate. The refolded enzyme form is much less thermostable than the native form; Thermus aquaticus [Joyce 2012]
- refolded from its isolated subunit after denaturation. Refolding of enzyme denatured in 6 M guanidine hydrochloride or of alpha- and beta-subunits isolated in the solvent requires the presence of either ethylene glycol or glycerol, optimally at 20-25% (v/v). MgGTP2- does not stimulate reactivation of the enzyme. Yields of 60% and 40% are obtained in the refolding of denatured enzyme and isolated subunits respectively; Sus scrofa [Nishimura 1988]

Enzyme: EC 6.2.1.4: succinate-CoA ligase (GDP-forming).
Names used:
- ATP-specific SCS; Blastocystis hominis [Vashisht 2017]
- G-SCS; Pigeon, Rattus norvegicus [Johnson 1998, Lambeth 2004]
- G-SUCL; Homo sapiens [Ostergaard 2008, Luis 2014]
- GDP-forming SUCL; Homo sapiens [Ostergaard 2008]
- GTP-dependent succinate:CoA ligase; Homo sapiens [Luis 2014]
- GTP-forming SUCL; Mus musculus [Kacso 2016]
- GTP-specific succinate:CoA ligase; Homo sapiens [Luis 2013, Luis 2014]
- GTP-specific succinyl-CoA synthetase; Sus scrofa [Fraser 2006, Huang 2016, Huang 2015]
- GTP-specific SUCL; Homo sapiens [Luis 2013]
- GTPSCS; Sus scrofa [Huang 2016, Huang 2015]
- SCS; Thermus aquaticus, Rattus norvegicus, Sus scrofa, Homo sapiens [Joyce 2007, Kibbey 2007, Fraser 2006, Miller 2011, Joyce 2012, Li 2013]
- SCS-beta; Bartonella bacilliformis [Gomes 2016]
- ScsA; Toxoplasma gondii [Fleige 2008]
- SCSalpha; Blastocystis hominis [Vashisht 2017]
- SucCDAm; Advenella mimigardefordensis [Schuermann 2011]
- succinate-CoA ligase; Homo sapiens [Ostergaard 2008, Carrozzo 2016]
- Succinyl CoA synthetase; Helicobacter pylori [Tsugawa 2008]
- Succinyl coenzyme A synthetase; Advenella mimigardefordensis [Schuermann 2011]
- succinyl-CoA synthase; Homo sapiens [Miller 2011]
- Succinyl-CoA synthetase; Thermus aquaticus, Rattus norvegicus, Toxoplasma gondii, Advenella mimigardefordensis, Sus scrofa, Blastocystis hominis [Joyce 2007, Kibbey 2007, Fleige 2008, Schuermann 2011, Joyce 2012, Li 2013, Vashisht 2017]
- succinyl-CoA synthetase subunit beta; Bartonella bacilliformis [Gomes 2016]
- succinyl-coenzyme A synthetase; Sus scrofa [Li 2013]
- SUCL; Homo sapiens [Ostergaard 2008]
- SUCLG1; Homo sapiens [Carrozzo 2016]
- SUCLG2; Sus scrofa, Mus musculus, Homo sapiens [Huang 2016, Kacso 2016, Dobolyi 2015]

References:
[Henning 1988] Henning, W.D.; Upton, C.; McFadden, G.; Majumdar, R.; Bridger, W.A. Cloning and sequencing of the cytoplasmic precursor to the alpha subunit of rat liver mitochondrial succinyl-CoA synthetase (1988), Proc. Natl. Acad. Sci. USA, 85, 1432-1436.
[Nishimura 1988] Nishimura, J.S.; Ybarra J.; Mitchell, T.; Horowitz P.M. Isolation, amino acid analysis and refolding of subunits of pig heart succinyl-CoA synthetase (1988), Biochem. J., 250, 429-434.
[Weitzman 1986] Weitzman, P.D.J.; Jenkins, T.; Else, A.J.; Holt, R.A. Occurrence of two distinct succinate thiokinases in animal tissues (1986), FEBS Lett., 199, 57-60.
[Baccanari 1973] Baccanari, D.P.; Cha, S. Succinate thiokinase. VI. Multiple interconvertible forms of the enzyme (1973), J. Biol. Chem., 248, 15-24.
[Anschutz 1993] Anschutz, A.L.; Um, H.D.; Siegel, N.R.; Veron, M.; Klein, C. P36, a Dictyostelium discoideum protein whose phosphorylation is stimulated by GDP, is homologous to the alpha-subunit of succinyl-CoA synthetase (1993), Biochim. Biophys. Acta, 1162, 40-46.
[Ryan D.G.; Lin 1997] Ryan D.G.; Lin, T.; Brownie, E.; Bridger, W.A.; Wolodko, W.T. Mutually exclusive splicing generates two distinct isoforms of pig heart succinyl-CoA synthetase (1997), J. Biol. Chem., 272, 21151-21159.
[Bailey 1993] Bailey, D.L.; Wolodko, W.T.; Bridger, W.A. Cloning, characterization, and expression of the beta subunit of pig heart succinyl-CoA synthetase (1993), Plant Sci., 2, 1255-1262.
[Birney 1995] Birney, M.A.; Klein, C. Cloning and expression of the alpha subunit of succinyl-CoA synthetase from Dictyostelium discoideum (1995), Arch. Biochem. Biophys., 319, 93-101.
[Johnson 1998] Johnson, J.D.; Muhonen, W.W.; Lambeth, D.O. Characterization of the ATP- and GTP-specific succinyl-CoA synthetases in pigeon. The enzymes incorporate the same alpha-subunit (1998), J. Biol. Chem., 273, 27573-27579.
[Fraser 2000] Fraser, M.E.; James, M.N.G.; Bridger, W.A.; Wolodko, W.T. Phosphorylated and dephosphorylated structures of pig heart, GTP-specific succinyl-CoA synthetase (2000), J. Mol. Biol., 299, 1325-1339.
[Lambeth 2004] Lambeth, D.O.; Tews, K.N.; Adkins, S.; Frohlich, D.; Milavetz, B.I. Expression of two succinyl-CoA synthetases with different nucleotide specificities in mammalian tissues (2004), J. Biol. Chem., 279, 36621-36624.
[Joyce 2007] Joyce, M.A.; Brownie, E.R.; Hayakawa, K.; Fraser, M.E. Cloning, expression, purification, crystallization and preliminary X-ray analysis of Thermus aquaticus succinyl-CoA synthetase (2007), Acta Crystallogr. Sect. F, 63, 399-402.
[Kibbey 2007] Kibbey, R.G.; Pongratz, R.L.; Romanelli, A.J.; Wollheim, C.B.; Cline, G.W.; Shulman, G.I. Mitochondrial GTP regulates glucose-stimulated insulin secretion (2007), Cell Metab., 5, 253-264.
[Fraser 2006] Fraser, M.E.; Hayakawa, K.; Hume, M.S.; Ryan, D.G.; Brownie, E.R. Interactions of GTP with the ATP-grasp domain of GTP-specific succinyl-CoA synthetase (2006), J. Biol. Chem., 281, 11058-11065.
[Fleige 2008] Fleige, T.; Pfaff, N.; Gross, U.; Bohne, W. Localisation of gluconeogenesis and tricarboxylic acid (TCA)-cycle enzymes and first functional analysis of the TCA cycle in Toxoplasma gondii (2008), Int. J. Parasitol., 38, 1121-1132.
[Tsugawa 2008] Tsugawa, H.; Suzuki, H.; Nakagawa, I.; Nishizawa, T.; Saito, Y.; Suematsu, M.; Hibi, T. Alpha-ketoglutarate oxidoreductase, an essential salvage enzyme of energy metabolism, in coccoid form of Helicobacter pylori (2008), Biochem. Biophys. Res. Commun., 376, 46-51.
[Ostergaard 2008] Ostergaard, E. Disorders caused by deficiency of succinate-CoA ligase (2008), J. Inherit. Metab. Dis., 31, 226-229.
[Miller 2011] Miller, C.; Wang, L.; Ostergaard, E.; Dan, P.; Saada, A. The interplay between SUCLA2, SUCLG2, and mitochondrial DNA depletion (2011), Biochim. Biophys. Acta, 1812, 625-629.
[Schuermann 2011] Schuermann, M.; Wuebbeler, J.H.; Grote, J.; Steinbuechel, A. Novel reaction of succinyl coenzyme A (succinyl-CoA) synthetase: activation of 3-sulfinopropionate to 3-Sulfinopropionyl-CoA in Advenella mimigardefordensis strain DPN7T during degradation of 3,3-dithiodipropionic acid (2011), J. Bacteriol., 193, 3078-3089.
[Joyce 2012] Joyce, M.A.; Hayakawa, K.; Wolodko, W.T.; Fraser, M.E. Biochemical and structural characterization of the GTP-preferring succinyl-CoA synthetase from Thermus aquaticus (2012), Acta Crystallogr. Sect. D, 68, 751-762.
[Li 2013] Li, X.; Wu, F.; Beard, D.A. Identification of the kinetic mechanism of succinyl-CoA synthetase (2013), Biosci. Rep., 33, 145-163.
[Luis 2013] Luis, P.B.; Ruiter, J.; Ijlst, L.; de Almeida, I.T.; Duran, M.; Wanders, R.J.; Silva, M.F. Valproyl-CoA inhibits the activity of ATP- and GTP-dependent succinate:CoA ligases (2013), J. Inherit. Metab. Dis., 37, 353-357.
[Huang 2016] Huang, J.; Fraser, M. Structural basis for the binding of succinate to succinyl-CoA synthetase (2016), Acta Crystallogr. Sect. D, 72, 912-921 .
[Huang 2015] Huang, J.; Malhi, M.; Deneke, J.; Fraser, M.E. Structure of GTP-specific succinyl-CoA synthetase in complex with CoA (2015), Acta Crystallogr. Sect. F, 71, 1067-1071 .
[Kacso 2016] Kacso, G.; Ravasz, D.; Doczi, J.; Nemeth, B.; Madgar, O.; Saada, A.; Ilin, P.; Miller, C.; Ostergaard, E.; Iordanov, I.; Adams, D.; Vargedo, Z.; Araki, M.; Araki, K.; Nakahara, M.; Ito, H.; Gal, A.; Molnar, M.J.; Nagy, Z.; Patocs, A.; Adam-Vizi, V.; Chinopoulos, C. Two transgenic mouse models for beta-subunit components of succinate-CoA ligase yielding pleiotropic metabolic alterations (2016), Biochem. J., 473, 3463-3485 .
[Vashisht 2017] Vashisht, K.; Verma, S.; Gupta, S.; Lynn, A.M.; Dixit, R.; Mishra, N.; Valecha, N.; Hamblin, K.A.; Maytum, R.; Pandey, K.C.; van der Giezen, M. Engineering nucleotide specificity of succinyl-CoA synthetase in Blastocystis the emerging role of gatekeeper residues (2017), Biochemistry, 56, 534-542 .
[Dobolyi 2015] Dobolyi, A.; Bago, A.G.; Gal, A.; Molnar, M.J.; Palkovits, M.; Adam-Vizi, V.; Chinopoulos, C. Localization of SUCLA2 and SUCLG2 subunits of succinyl CoA ligase within the cerebral cortex suggests the absence of matrix substrate-level phosphorylation in glial cells of the human brain (2015), J. Bioenerg. Biomembr., 47, 33-41 .
[Luis 2014] Luis, P.; Ruiter, J.; IJlst, L.; De Almeida, I.; Duran, M.; Wanders, R.; Silva, M. Valproyl-CoA inhibits the activity of ATP- and GTP-dependent succinate CoA ligases (2014), J. Inherit. Metab. Dis., 37, 353-357 .
[Carrozzo 2016] Carrozzo, R.; Verrigni, D.; Rasmussen, M.; de Coo, R.; Amartino, H.; Bianchi, M.; Buhas, D.; Mesli, S.; Naess, K.; Born, A.P.; Woldseth, B.; Prontera, P.; Batbayli, M.; Ravn, K.; Joensen, F.; Cordelli, D.M.; Santorelli, F.M.; Tulinius, M.; Darin, N.; Duno, M.; Jouvencel, P.; Burlina, A.; Stangoni, G.; , B. Succinate-CoA ligase deficiency due to mutations in SUCLA2 and SUCLG1 phenotype and genotype correlations in 71 patients (2016), J. Inherit. Metab. Dis., 39, 243-252 .
[Gomes 2016] Gomes, C.; Palma, N.; Pons, M.J.; Magallon-Tejada, A.; Sandoval, I.; Tinco-Valdez, C.; Gutarra, C.; Del Valle-Mendoza, J.; Ruiz, J.; Matsuoka, M. Succinyl-CoA synthetase New antigen candidate of Bartonella bacilliformis (2016), PLoS Negl. Trop. Dis., 10, e0004989 .